Curated chemical-gene interactions, Comparative Toxicogenomics Database
Organism: Rattus norvegicus

The compound results in decreased expression of protein:
- Srebf1, Srebf2 (PMID 17524234)
- Bax (PMID 17331322)

The compound results in increased expression of protein:
- Ppara (PMID 17524234)

Effects on cell and tissue processes:
- the compound affects regulation of triglyceride metabolic process, in Serum (PMID 17524234)
- the compound affects regulation of triglyceride metabolic process, in Liver (PMID 17524234)
- the compound affects triglyceride homeostasis, in Serum (PMID 17524234)
- the compound affects triglyceride homeostasis, in Liver (PMID 17524234)

Compound: Tanjin extract (MeSH C521767)
